Organism: Homo sapiens
Source: PhosphoSitePlus disease-associated sites

Proteins with increased modification (1):
- NF2 (NF2, moesin-ezrin-radixin like (MERLIN) tumor suppressor): S518-p increased (in patient samples, merlin was truncated or phosphorylated on S518); PMID 18835652

Disease: mesothelioma
